Organism: Mus musculus

Receptors in cell-cell communication lists:
- Bsg (Basigin): listed by ConnectomeDB2025; inferred from the human pair; PMID 25957687

Ligand: Nxnl1
Protein name: Nucleoredoxin-like protein 1